EC 2.4.2.1: purine-nucleoside phosphorylase (BRENDA) (part 2 of 13)
Reaction: purine deoxyribonucleoside + phosphate = purine + 2-deoxy-alpha-D-ribose 1-phosphate

Shirae, H.; Yokozeki, K. Purification and properties of purine nucleoside phosphorylase from Brevibacterium acetylicum ATCC 954 (1991), Agric. Biol. Chem., 55, 493-499.
Organisms: Exiguobacterium acetylicum
Protein: ATCC 954
Substrates and products: 2',3'-dideoxyinosine + phosphate -> alpha-D-2,3-dideoxyribose 1-phosphate + hypoxanthine (22% of the activity with inosine); deoxyguanosine + phosphate -> guanine + alpha-D-deoxyribose 1-phosphate (11% of the activity with inosine); deoxyinosine + phosphate <=> hypoxanthine + alpha-D-deoxyribose 1-phosphate (2'-deoxyinosine, 87% of the activity with inosine); guanosine + phosphate -> guanine + alpha-D-ribose 1-phosphate (21% of the activity with inosine); inosine + phosphate <=> hypoxanthine + alpha-D-ribose 1-phosphate (reaction reaches an equilibrium when 21% of the inosine is phosphorolyzed); ribavirin + phosphate <=> alpha-D-ribose 1-phosphate + 1,2,4-triazole-3-carboxamide (22% of the activity with inosine. Phosphorolysis reaches an equilibrium when 15% of ribavirin is phosphorolyzed); xanthosine + phosphate -> alpha-D-ribose 1-phosphate + xanthine (26% of the activity with inosine)
Inhibitors (-): AgNO3; CuSO4 (slight); HgCl2; NEM; PCMB
Specific activity: 195.1 µmol/min/mg
Subunits: monomer (1 * 31000, SDS-PAGE in absence and presence of 2-mercaptoethanol)
Molecular weight: 31000 Da (1 * 31000, SDS-PAGE in absence and presence of 2-mercaptoethanol)
pH optimum: 8.5 (phosphorylation of inosine)
pH range: 6-9.5 (pH 6.0: about 60% of maximal activity, pH 9.5: about 80% of maximal activity)
Temperature optimum: 70 °C (phosphorylation of inosine)
Temperature range: 30-80 °C (30°C: about 35% of maximal activity, 80°C: about 85% of maximal activity)

Hoffee, P.A.; May, R.; Robertson, B.C. Purine nucleoside phosphorylase from Salmonella typhimurium and rat liver (1978), Methods Enzymol., 51, 517-524.
Organisms: Rattus norvegicus, Salmonella enterica subsp. enterica serovar Typhimurium
Substrates and products: deoxyinosine + phosphate -> hypoxanthine + alpha-D-deoxyribose 1-phosphate [Salmonella enterica subsp. enterica serovar Typhimurium]; inosine + phosphate -> hypoxanthine + alpha-D-ribose 1-phosphate [Salmonella enterica subsp. enterica serovar Typhimurium, Rattus norvegicus]
KM: 0.047 mM for deoxyinosine [Salmonella enterica subsp. enterica serovar Typhimurium]; 0.37 mM for phosphate [Salmonella enterica subsp. enterica serovar Typhimurium]
Specific activity: 143 µmol/min/mg [Rattus norvegicus]; 160 µmol/min/mg [Salmonella enterica subsp. enterica serovar Typhimurium]
Source tissue: liver [Rattus norvegicus]
Subunits: hexamer (6 * 23500, SDS-PAGE) [Salmonella enterica subsp. enterica serovar Typhimurium]
Molecular weight: 23500 Da (6 * 23500, SDS-PAGE) [Salmonella enterica subsp. enterica serovar Typhimurium]; 141000 Da (equilibrium sedimentation) [Salmonella enterica subsp. enterica serovar Typhimurium]
pH optimum: 7.5 [Salmonella enterica subsp. enterica serovar Typhimurium]
Stability: not stable when frozen [Salmonella enterica subsp. enterica serovar Typhimurium]

Glantz, M.D.; Lewis, A.S. Purine nucleoside phosphorylase from rabbit liver (1978), Methods Enzymol., 51, 524-530.
Organisms: Oryctolagus cuniculus
Substrates and products: deoxyguanosine + phosphate -> guanine + alpha-D-deoxyribose 1-phosphate; guanosine + phosphate -> guanine + alpha-D-ribose 1-phosphate; inosine + phosphate -> hypoxanthine + alpha-D-ribose 1-phosphate
Inhibitors (-): alpha-D-ribose 1-phosphate (product inhibition); guanine (product inhibition); hypoxanthine (product inhibition); PCMB
Ki: 0.00568 mM for PCMB; 0.0125 mM for guanine; 0.025 mM for hypoxanthine; 0.361 mM for alpha-D-ribose 1-phosphate
KM: 0.05 mM for Inosine; 0.05 mM for guanosine; 0.1 mM for deoxyguanosine; 0.133 mM for Inosine; 15.4 mM for phosphate
Specific activity: 47.12 µmol/min/mg
Source tissue: liver
Subunits: dimer (2 * 30500, SDS-PAGE)
Molecular weight: 30500 Da (2 * 30500, SDS-PAGE); 61000 Da (gel filtration)
pH optimum: 6-8
pH stability: 5.5-9 (40°C, 10 min, stable)
Stability: stabilized by 2-mercaptoethanol during the purification
Oxidation stability: highly susceptible to photooxidation in presence of methylene blue, maximal photoinactivation near pH 8.5

Stoeckler, J.D.; Agarwal, R.P.; Agarwal, K.C.; Parks, R.E. Purine nucleoside phosphorylase from human erythrocytes (1978), Methods Enzymol., 51, 530-538.
Organisms: Homo sapiens
Reaction and mechanism: purine ribonucleoside + phosphate = purine + alpha-D-ribose 1-phosphate (ordered bi-bi mechanism with nucleoside being the first substrate to add and base product to leave)
Substrates and products: deoxyinosine + phosphate <=> hypoxanthine + alpha-D-deoxyribose 1-phosphate; guanosine + phosphate -> guanine + alpha-D-ribose 1-phosphate; inosine + phosphate <=> hypoxanthine + alpha-D-ribose 1-phosphate
Inhibitors (-): 5,5'-dithiobis(2-nitrobenzoic acid); PCMB
KM: 0.019 mM for hypoxanthine; 0.032 mM for phosphate; 0.047 mM for guanosine; 0.048 mM for Inosine; 0.066 mM for deoxyinosine
Specific activity: 93 µmol/min/mg
Source tissue: erythrocyte
Subunits: x * 30000, SDS-PAGE
Molecular weight: 30000 Da (x * 30000, SDS-PAGE); 80000-92000 Da (gel filtration, equilibrium sedimentation)
Storage: 20°C, room temperature, stable for several days in concentrated solution, 1% in 0.02% sodium azide; 4°C or frozen, stable for long periods of time
Oxidation stability: freezing of the enzyme in presence of dithiothreitol results in greater loss of activity than in the absence of a sulfhydryl reagent

Milman, G. Chinese hamster purine nucleoside phosphorylase (1978), Methods Enzymol., 51, 538-543.
Organisms: Cricetulus griseus
Substrates and products: guanine + ribose 1-phosphate <=> guanosine + phosphate; hypoxanthine + alpha-D-ribose 1-phosphate <=> inosine + phosphate
KM: 0.02 mM for hypoxanthine; 0.035 mM for guanine; 0.2 mM for phosphate; 0.2 mM for alpha-D-ribose 1-phosphate
Specific activity: 60 µmol/min/mg
Source tissue: V-79 cell
Molecular weight: 89000 Da (gel filtration)

Barsacchi, D.; Cappiello, M.; Tozzi, M.G.; Del Corso, A.; Peccatori, M.; Camici, M.; Ipata, P.L.; Mura, U. Purine nucleoside phosphorylase from bovine lens: purification and properties (1992), Biochim. Biophys. Acta, 1160, 163-170.
Organisms: Bos taurus
Reaction and mechanism: purine ribonucleoside + phosphate = purine + alpha-D-ribose 1-phosphate (rapid equilibrium random bi-bi mechanism with formation of abortive complexes)
Substrates and products: deoxyguanosine + phosphate -> guanine + alpha-D-deoxyribose 1-phosphate; guanosine + phosphate <=> guanine + alpha-D-ribose 1-phosphate; hypoxanthine + alpha-D-deoxyribose 1-phosphate <=> deoxyinosine + phosphate; inosine + phosphate <=> hypoxanthine + alpha-D-ribose 1-phosphate
Inhibitors (-): alpha-D-ribose 1-phosphate; folate (0.05-0.1 mM, slight competitive inhibitor); guanine
Ki: 0.0065 mM for guanine (with guanosine as variable substrate); 0.0085 mM for alpha-D-ribose 1-phosphate (with guanosine as variable substrate); 0.025 mM for guanine (with phosphate as variable substrate); 0.035 mM for alpha-D-ribose 1-phosphate (with phosphate as variable substrate)
KM: 0.014 mM for guanine (reaction with ribose 1-phosphate); 0.017 mM for guanine (reaction with deoxyribose 1-phosphate); 0.02 mM for hypoxanthine (with ribose 1-phosphate); 0.021 mM for hypoxanthine (reaction with deoxyribose 1-phosphate); 0.024 mM for 2'-deoxyguanosine; 0.028 mM for phosphate (reaction with inosine); 0.029 mM for guanosine; 0.036 mM for Inosine; 0.041 mM for alpha-D-ribose 1-phosphate (reaction with guanine); 0.042 mM for alpha-D-ribose 1-phosphate (reaction with hypoxanthine); 0.043 mM for 2'-deoxyinosine; 0.129 mM for alpha-D-deoxyribose 1-phosphate (reaction with hypoxanthine); 0.133 mM for alpha-D-deoxyribose 1-phosphate (reaction with guanine); 0.45 mM for Xanthosine
kcat: 4 s-1 for Xanthosine; 45 s-1 for 2'-deoxyguanosine; 59 s-1 for guanosine; 85 s-1 for 2'-deoxyinosine; 100 s-1 for alpha-D-ribose 1-phosphate (reaction with hypoxanthine); 103 s-1 for hypoxanthine (reaction with ribose 1-phosphate); 115 s-1 for alpha-D-deoxyribose 1-phosphate (reaction with hypoxanthine); 119 s-1 for Inosine; 120 s-1 for alpha-D-ribose 1-phosphate (reaction with guanine); 127 s-1 for guanine (reaction with ribose 1-phosphate); 127 s-1 for hypoxanthine (reaction with deoxyribose 1-phosphate); 145 s-1 for alpha-D-deoxyribose 1-phosphate (reaction with guanine); 158 s-1 for guanine (reaction with deoxyribose 1-phosphate)
Specific activity: 77.5 µmol/min/mg
Source tissue: ocular lens
pH optimum: 5.5-8
Stability: freezing and thawing results in complete loss of activity of the pure enzyme; photooxidation in presence of methylene blue is pH-dependent
Storage: 4°C, 10 mM sodium phosphate buffer, pH 7.0, stable for at least 4 months provided a weekly dialysis with 2 mM DTT is performed

May, R.A.; Hoffee, P. Purine nucleoside phosphorylases purified from rat liver and Novikoff hepatoma cells (1979), Arch. Biochem. Biophys., 193, 398-406.
Organisms: Rattus norvegicus
Substrates and products: 6-mercaptopurine riboside + phosphate -> alpha-D-ribose 1-phosphate + 6-mercaptopurine (14% of the activity with inosine); guanosine + phosphate -> guanine + alpha-D-ribose 1-phosphate (16% of the activity with inosine); inosine + phosphate -> hypoxanthine + alpha-D-ribose 1-phosphate
KM: 0.1 mM for Inosine; 0.12 mM for guanosine; 0.52 mM for phosphate
Specific activity: 132 µmol/min/mg
Source tissue: liver; Novikoff hepatoma cell
Subunits: trimer (3 * 29000, SDS-PAGE)
Molecular weight: 29000 Da (3 * 29000, SDS-PAGE); 84000 Da (gel filtration)
pH optimum: 7.5-8
Thermal stability: 60 °C (pH 7.4, 20 min, about 20% loss of activity)

Milman, G.; Anton, D.L.; Weber, J.L. Chinese hamster purine-nucleoside phosphorylase: purification, structural, and catalytic properties (1976), Biochemistry, 15, 4967-4973.
Organisms: Cricetulus griseus
Substrates and products: guanosine + phosphate <=> guanine + alpha-D-ribose 1-phosphate; inosine + phosphate <=> hypoxanthine + alpha-D-ribose 1-phosphate
KM: 0.02 mM for hypoxanthine; 0.035 mM for guanine; 0.05 mM for Inosine; 0.2 mM for phosphate; 0.2 mM for alpha-D-ribose 1-phosphate
Specific activity: 60 µmol/min/mg
Source tissue: kidney; liver; V-79 cell
Subunits: dimer (2 * 30000, enzyme behaves as a mixture of dimers and trimers, SDS-PAGE); enzyme behaves as a mixture of dimers of 68000 Da and trimers of 89000 Da; trimer (3 * 30000, enzyme behaves as a mixture of dimers and trimers, SDS-PAGE)
Molecular weight: 30000 Da (2 * 30000, enzyme behaves as a mixture of dimers and trimers, SDS-PAGE); 30000 Da (3 * 30000, enzyme behaves as a mixture of dimers and trimers, SDS-PAGE)

Stoeckler, J.D.; Agarwal, R.P.; Agarwal, K.C.; Schmid, K.; Parks, R.E. Purine nucleoside phosphorylase from human erythrocytes: physiocochemical properties of the crystalline enzyme (1978), Biochemistry, 17, 278-283.
Organisms: Homo sapiens
Source tissue: erythrocyte
Subunits: trimer (3 * 30000, SDS-PAGE)
Molecular weight: 30000 Da (3 * 30000, SDS-PAGE); 91000 Da (equilibrium sedimentation)

Lewis, A.S.; Glantz, M.D. Bovine brain purine-nucleoside phosphorylase purification, characterization, and catalytic mechanism (1976), Biochemistry, 15, 4451-4457.
Organisms: Bos taurus
Reaction and mechanism: purine ribonucleoside + phosphate = purine + alpha-D-ribose 1-phosphate (Theorell-Chance mechanism)
Substrates and products: guanosine + phosphate <=> guanine + alpha-D-ribose 1-phosphate
Inhibitors (-): alpha-D-ribose 1-phosphate; guanine; guanosine; hypoxanthine; PCMB
Ki: 0.012 mM for guanine (with guanosine as variable substrate and 200 mM phosphate); 0.0145 mM for guanine (with guanosine as variable substrate and 40 mM phosphate); 0.0313 mM for guanosine (with guanine as variable substrate and 0.4 mM ribose 1-phosphate); 0.05 mM for hypoxanthine (with guanosine as variable substrate and 200 mM phosphate); 0.065 mM for guanine (with phosphate as variable substrate and 0.2 mM guanosine); 0.32 mM for alpha-D-ribose 1-phosphate (with phosphate as variable substrate and 0.2 mM guanosine); 0.36 mM for alpha-D-ribose 1-phosphate (with guanosine as variable substrate and 20 mM phosphate)
KM: 0.013 mM for Inosine; 0.03 mM for guanine; 0.0435 mM for guanosine; 21.5 mM for phosphate
Specific activity: 78.3 µmol/min/mg
Source tissue: brain
Subunits: dimer (2 * 38000, SDS-PAGE)
Molecular weight: 38000 Da (2 * 38000, SDS-PAGE); 78000-80000 Da (gel filtration)
Thermal stability: 55 °C (rapid inactivation)
Stability: strong susceptibility to photooxidation in presence of methylene blue. Maximal photoinactivation at pH 8.0, 85% loss of activity after only 1 min of irradiation

Bzowska, A.; Kulikowska, E.; Darzynkiewicz, E.; Shugar, D. Purine nucleoside phosphorylase. Structure-activity relationships for substrate and inhibitor properties of N-1-, N-7-, and C-8-substituted analogues; differentiation of mammalian and bacterial enzymes with N-1-methylinosine and guanosine (1988), J. Biol. Chem., 263, 9212-9217.
Organisms: Bos taurus, Escherichia coli
Substrates and products: 1-methylguanosine + phosphate -> alpha-D-ribose 1-phosphate + 1-methylguanine [Escherichia coli]; 1-methylinosine + phosphate -> alpha-D-ribose 1-phosphate + 1-methylhypoxanthine [Escherichia coli]; 7,8-dimethylguanosine + phosphate -> 7,8-dimethylguanine + alpha-D-ribose 1-phosphate [Bos taurus]; 7-butylguanosine + phosphate -> 7-butylguanine + alpha-D-ribose 1-phosphate [Bos taurus]; 7-ethylguanosine + phosphate -> 7-ethylguanine + alpha-D-ribose 1-phosphate [Bos taurus]; 7-isobutylguanosine + phosphate -> 7-isobutylguanine + alpha-D-ribose 1-phosphate [Bos taurus]; 7-isopropylguanosine + phosphate -> 7-isopropylguanine + alpha-D-ribose 1-phosphate [Bos taurus]; 7-methyl-8-aminoguanosine + phosphate -> 7-methyl-8-aminoguanine + alpha-D-ribose 1-phosphate [Bos taurus]; 7-methylguanosine + phosphate -> 7-methylguanine + alpha-D-ribose 1-phosphate [Escherichia coli, Bos taurus]; 7-methylinosine + phosphate -> 7-methylhypoxanthine + alpha-D-ribose 1-phosphate [Escherichia coli, Bos taurus]; 7-prolylguanosine + phosphate -> 7-prolylguanine + alpha-D-ribose 1-phosphate [Bos taurus]; 8-methylguanosine + phosphate -> 8-methylguanine + alpha-D-ribose 1-phosphate [Bos taurus]; inosine + phosphate -> hypoxanthine + alpha-D-ribose 1-phosphate [Escherichia coli, Bos taurus]
Inhibitors (-): 1-methylguanine [Bos taurus, Escherichia coli]
Ki: 0.02 mM for 1-methylguanine [Escherichia coli]
KM: 0.013 mM for 7-ethylguanosine [Bos taurus]; 0.0147 mM for 7-methylguanosine [Bos taurus]; 0.02 mM for guanosine [Escherichia coli]; 0.022 mM for 1-Methylguanosine [Escherichia coli]; 0.025 mM for 7-prolylguanosine [Bos taurus]; 0.032 mM for Inosine [Escherichia coli]; 0.034 mM for 7-butylguanosine [Bos taurus]; 0.05 mM for 1-methylinosine [Escherichia coli]; 0.065 mM for 7,8-dimethylguanosine [Bos taurus]; 0.069 mM for 7-isopropylguanine [Bos taurus]; 0.09 mM for isobutylguanosine [Bos taurus]; 0.1 mM for 8-methylguanosine [Bos taurus]; 0.6 mM for 7-methylguanosine [Bos taurus]

Zannis, V.; Doyle, D.; Martin, D.W. Purification and characterization of human erythrocyte purine nucleoside phosphorylase and its subunits (1978), J. Biol. Chem., 253, 504-510.
Organisms: Homo sapiens
Specific activity: 53.3 µmol/min/mg
Source tissue: erythrocyte
Subunits: trimer (3 * 29700, SDS-PAGE)
Molecular weight: 29700 Da (3 * 29700, SDS-PAGE); 93800 Da (disc gel electrophoresis)
Storage: -20°C, 50% loss of activity after 2 weeks

Kulikowska, E.; Bzowska, A.; Wierzchowski, J.; Shugar, D. Properties of two unusual, and fluorescent, substrates of purine-nucleoside phosphorylase: 7-methylguanosine and 7-methylinosine (1986), Biochim. Biophys. Acta, 874, 355-363.
Organisms: Bos taurus
Substrates and products: 7-methylguanosine + phosphate -> 7-methylguanine + alpha-D-ribose 1-phosphate; 7-methylinosine + phosphate -> 7-methylhypoxanthine + alpha-D-ribose 1-phosphate; inosine + phosphate -> hypoxanthine + alpha-D-ribose 1-phosphate
Inhibitors (-): 1-beta-D-ribofuranosyl-1,2,4-triazole-3-carboxamidine; 9-(1,3-dihydroxy-2-propoxymethyl)guanine; 9-(2-hydroxyethoxymethyl)guanine
Ki: 0.0021 mM for 1-beta-D-ribofuranosyl-1,2,4-triazole-3-carboxamidine (reaction with 7-methylguanosine); 0.0062 mM for 1-beta-D-ribofuranosyl-1,2,4-triazole-3-carboxamidine (reaction with inosine); 0.024 mM for 9-(1,3-dihydroxy-2-propoxymethyl)guanine (reaction with 7-methylguanosine); 0.027 mM for 9-(1,3-dihydroxy-2-propoxymethyl)guanine (reaction with inosine); 0.058 mM for 9-(2-hydroxyethoxymethyl)guanine (reaction with 7-methylguanosine); 0.068 mM for 9-(2-hydroxyethoxymethyl)guanine (reaction with inosine)
KM: 0.013 mM for Inosine; 0.015 mM for 7-methylguanosine; 0.6 mM for 7-Methylinosine
Source tissue: spleen
pH optimum: 7-8.5

Savage, B.; Spencer, N. Partial purification and properties of purine nucleoside phosphorylase from rabbit erythrocytes (1977), Biochem. J., 167, 703-710.
Organisms: Oryctolagus cuniculus
Substrates and products: inosine + phosphate -> hypoxanthine + alpha-D-ribose 1-phosphate
Inhibitors (-): 5,5'-dithiobis(2-nitrobenzoic acid)
KM: 0.07 mM for Inosine
Specific activity: 21.55 µmol/min/mg
Source tissue: bone marrow; brain; erythrocyte; kidney; liver; spleen
Molecular weight: 75000-83000 Da (sucrose density gradient centrifugation)
Purification: partial

Lewis, A.S.; Glantz, M.D. Monomeric purine nucleoside phosphorylase from rabbit liver. Purification and characterization (1976), J. Biol. Chem., 251, 407-413.
Organisms: Oryctolagus cuniculus
Reaction and mechanism: purine ribonucleoside + phosphate = purine + alpha-D-ribose 1-phosphate (sequential bireactant mechanism)
Substrates and products: deoxyguanosine + phosphate -> guanine + alpha-D-deoxyribose 1-phosphate; guanosine + phosphate <=> guanine + alpha-D-ribose 1-phosphate; inosine + phosphate <=> hypoxanthine + alpha-D-ribose 1-phosphate; xanthosine + phosphate -> alpha-D-ribose 1-phosphate + xanthine (reaction only at high concentrations)
Inhibitors (-): alpha-D-ribose 1-phosphate; guanine; hypoxanthine; PCMB
Ki: 0.361 mM for alpha-D-ribose 1-phosphate
KM: 0.0182 mM for guanine; 0.05 mM for Inosine; 0.1 mM for deoxyguanosine; 0.133 mM for Inosine; 0.134 mM for alpha-D-ribose 1-phosphate; 15.4 mM for phosphate
Specific activity: 47.12 µmol/min/mg
Source tissue: liver
Subunits: x * 39000, SDS-PAGE
Molecular weight: 39000 Da (x * 39000, SDS-PAGE); 45000 Da (gel filtration)
pH optimum: 6-8
Thermal stability: 60 °C (20 min, 10% loss of activity)
Stability: freezing of the solubilized enzyme, especially in dilute solutions, causes complete loss of activity
Storage: 4°C, enzyme containing 2-mercaptoethanol prior to precipitation with ammonium sulfate, near pH 7, retains maximal catalytic activity for several months when stored as a precipitate
Oxidation stability: highly susceptible to photooxidation in presence of methylene blue, maximal photoinactivation near pH 8.5

Jensen, K.F.; Nygaard, P. Purine nucleoside phosphorylase from Escherichia coli and Salmonella typhimurium. Purification and some properties (1975), Eur. J. Biochem., 51, 253-265.
Organisms: Escherichia coli, Salmonella enterica subsp. enterica serovar Typhimurium
Substrates and products: adenine + deoxyribose 1-phosphate -> deoxyadenosine + phosphate [Salmonella enterica subsp. enterica serovar Typhimurium]; adenosine + arsenate -> adenine + alpha-D-ribose 1-arsenate [Salmonella enterica subsp. enterica serovar Typhimurium, Escherichia coli]; adenosine + phosphate -> adenine + alpha-D-ribose 1-phosphate (78% of the activity with deoxyguanosine) [Salmonella enterica subsp. enterica serovar Typhimurium]; adenosine + phosphate -> adenine + alpha-D-ribose 1-phosphate (61% of the activity with deoxyguanosine) [Escherichia coli]; deoxyadenosine + phosphate -> alpha-D-ribose 1-phosphate + adenine (78% of the activity with deoxyguanosine) [Salmonella enterica subsp. enterica serovar Typhimurium]; deoxyadenosine + phosphate -> alpha-D-ribose 1-phosphate + adenine (61% of the activity with deoxyguanosine) [Escherichia coli]; deoxyguanosine + phosphate -> guanine + alpha-D-deoxyribose 1-phosphate [Salmonella enterica subsp. enterica serovar Typhimurium, Escherichia coli]; deoxyinosine + phosphate <=> hypoxanthine + alpha-D-deoxyribose 1-phosphate (88% of the activity with deoxyguanosine) [Salmonella enterica subsp. enterica serovar Typhimurium, Escherichia coli]; guanosine + arsenate -> guanine + alpha-D-ribose 1-arsenate [Salmonella enterica subsp. enterica serovar Typhimurium, Escherichia coli]; guanosine + phosphate -> guanine + alpha-D-ribose 1-phosphate (81% of the activity with deoxyguanosine) [Salmonella enterica subsp. enterica serovar Typhimurium]; guanosine + phosphate -> guanine + alpha-D-ribose 1-phosphate (48% of the activity with deoxyguanosine) [Escherichia coli]; inosine + arsenate -> hypoxanthine + ribose 1-arsenate [Salmonella enterica subsp. enterica serovar Typhimurium, Escherichia coli]; inosine + phosphate <=> hypoxanthine + alpha-D-ribose 1-phosphate (82% of the activity with deoxyguanosine) [Salmonella enterica subsp. enterica serovar Typhimurium]; inosine + phosphate <=> hypoxanthine + alpha-D-ribose 1-phosphate (46% of the activity with deoxyguanosine) [Escherichia coli]
Inhibitors (-): PCMB [Escherichia coli, Salmonella enterica subsp. enterica serovar Typhimurium]
KM: 0.04 mM for alpha-D-ribose 1-phosphate (reaction with adenine) [Escherichia coli]; 0.07 mM for Inosine [Escherichia coli]; 0.09 mM for Inosine [Salmonella enterica subsp. enterica serovar Typhimurium]; 0.1 mM for phosphate (reaction with inosine) [Salmonella enterica subsp. enterica serovar Typhimurium]; 0.1 mM for deoxyribose 1-phosphate (reaction with adenine) [Salmonella enterica subsp. enterica serovar Typhimurium]; 0.1 mM for alpha-D-deoxyribose 1-phosphate (reaction with adenine) [Escherichia coli]; 0.12 mM for phosphate (reaction with inosine) [Escherichia coli]; 0.17 mM for deoxyinosine [Salmonella enterica subsp. enterica serovar Typhimurium]; 0.18 mM for deoxyinosine [Escherichia coli]; 0.63 mM for arsenate [Salmonella enterica subsp. enterica serovar Typhimurium]; 0.8 mM for arsenate (reaction with inosine) [Escherichia coli]
Specific activity: 195 µmol/min/mg [Escherichia coli]; 301 µmol/min/mg [Salmonella enterica subsp. enterica serovar Typhimurium]
Subunits: hexamer (6 * 23700, SDS-PAGE) [Salmonella enterica subsp. enterica serovar Typhimurium, Escherichia coli]
Molecular weight: 23700 Da (6 * 23700, SDS-PAGE) [Salmonella enterica subsp. enterica serovar Typhimurium, Escherichia coli]; 138000 Da (gel filtration) [Salmonella enterica subsp. enterica serovar Typhimurium, Escherichia coli]
pH optimum: 6.8 (synthesis of inosine from hypoxanthine) [Escherichia coli]; 7.1 (phosphorolysis of deoxyinosine) [Escherichia coli]; 7.5 [Salmonella enterica subsp. enterica serovar Typhimurium]; 7.5 (phosphorolysis of inosine) [Escherichia coli]
Thermal stability: 69 °C (0.2 M Tris-succinate buffer, pH 7.1, half-life: 11 min. In 0.2 M potassium phosphate buffer, pH 7.1, with 2 mM deoxyadenosine, half-life: 59 min) [Salmonella enterica subsp. enterica serovar Typhimurium]
Storage: 4°C, stable for 2 years [Salmonella enterica subsp. enterica serovar Typhimurium, Escherichia coli]

Bzowska, A.; Kulikowska, E.; Shugar, D. Properties of purine nucleoside phosphorylase (PNP) of mammalian and bacterial origin (1990), Z. Naturforsch. C, 45c, 59-70.
Organisms: Bos taurus, Escherichia coli, Homo sapiens
Substrates and products: 1,6-dihydropurine riboside + phosphate -> alpha-D-ribose 1-phosphate + 1,6-dihydropurine [Escherichia coli]; 3-deazainosine + phosphate -> alpha-D-ribose 1-phosphate + 3-deazahypoxanthine [Escherichia coli, Bos taurus]; purine riboside + phosphate -> alpha-D-ribose 1-phosphate + purine [Escherichia coli]
Inhibitors (-): 1,6-Dihydropurine riboside [Escherichia coli]; 7-Deazainosine [Bos taurus, Escherichia coli, Homo sapiens]; Formycin A [Bos taurus, Escherichia coli]; formycin B [Bos taurus, Escherichia coli, Homo sapiens]; purine riboside [Escherichia coli]
Ki: 0.0045 mM for formycin B [Escherichia coli]; 0.0055 mM for Formycin A [Escherichia coli]; 0.025 mM for 1,6-Dihydropurine riboside [Escherichia coli]; 0.06 mM for 7-Deazainosine [Bos taurus]; 0.085 mM for 7-Deazainosine [Escherichia coli]; 0.1 mM for formycin B [Bos taurus]; 0.49 mM for purine riboside [Escherichia coli]
Source tissue: erythrocyte [Homo sapiens]; spleen [Homo sapiens, Bos taurus]

Lewis, A.S. Rabbit brain purine nucleoside phosphorylase. Physical and chemical properties. Inhibition studies with aminopterin, folic acid and structurally related compounds (1978), Arch. Biochem. Biophys., 190, 662-670.
Organisms: Oryctolagus cuniculus
Substrates and products: guanosine + phosphate -> guanine + alpha-D-ribose 1-phosphate
Inhibitors (-): 8-aza-2,6-diaminopurine (noncompetitive); aminopterin (noncompetitive); D,L-6-methyl 5,6,7,8-tetrahydropterin (competitive); erythro-9-(2-hydroxy-3-nonyl)adenine (competitive); folate (competitive); PCMB (0.1 mM, 85% loss of activity within 15 min)
Ki: 0.0337 mM for folic acid; 0.038 mM for 2-amino-6-methyl-5,6,7,8-tetrahydropteridin-4(1H)-one; 0.15 mM for aminopterin; 0.19 mM for erythro-9-(2-hydroxy-3-nonyl)adenine; 0.195 mM for 8-aza-2,6-diaminopurine
KM: 0.06 mM for guanosine
Specific activity: 50 µmol/min/mg
Source tissue: brain
Subunits: dimer (2 * 345000, SDS-PAGE)
Molecular weight: 70000 Da (gel filtration); 345000 Da (2 * 345000, SDS-PAGE)
Oxidation stability: high sensitivity to photooxidation in presence of methylene blue, almost 95% loss of activity after 40 min irradiation

Divekar, A.Y. Adenosine phosphyorylase activity as distinct from inosine-guanosine phosphorylase activity in Sarcoma 180 cells and rat liver (1976), Biochim. Biophys. Acta, 422, 15-28.
Organisms: Rattus norvegicus
Protein: adenine phosphorylase activity and a distinct inosine-guanosine phosphorylase activity
Substrates and products: adenosine + phosphate -> adenine + alpha-D-ribose 1-phosphate
Inhibitors (-): 2-chloroadenosine (inhibits ribosylation of adenine and N6-furfuryladenine); Inosine (inhibits ribosylation of hypoxanthine and guanine); PCMB
Source tissue: liver
Thermal stability: adenine selectively protects the adenosine phosphorylase against heat inactivation, no effect on inosine-guanosine phosphorylase. Hypoxanthine selectively protects inosine-guanosine phosphorylase activity, no effect on adenosine phosphorylase

Daddona, P.E.; Wiesmann, W.P.; Milhouse, W.; Chern, J.W.; Townsend, L.B.; Hershfield, M.S.; Webster, H.K. Expression of human malaria parasite purine nucleoside phosphorylase in host enzyme-deficient erythrocyte culture. Enzyme characterization and identification of novel inhibitors (1986), J. Biol. Chem., 261, 11667-11673.
Organisms: Homo sapiens, Plasmodium falciparum
Substrates and products: deoxyguanosine + phosphate -> guanine + alpha-D-deoxyribose 1-phosphate [Homo sapiens, Plasmodium falciparum]; guanosine + phosphate -> guanine + alpha-D-ribose 1-phosphate [Homo sapiens, Plasmodium falciparum]; inosine + phosphate -> hypoxanthine + alpha-D-ribose 1-phosphate [Homo sapiens, Plasmodium falciparum]
Inhibitors (-): 5'-chloro-5'-deoxy-8-aminoguanosine [Homo sapiens, Plasmodium falciparum]; 8-amino-5'-deoxy-5'-chloroguanosine [Homo sapiens, Plasmodium falciparum]; 8-Amino-9-benzylguanine [Homo sapiens, Plasmodium falciparum]; 8-aminoguanosine [Homo sapiens, Plasmodium falciparum]; formycin B [Homo sapiens, Plasmodium falciparum]; the enzyme inhibitors 8-amino-5'-deoxy-5'-chloroguanosine and 8-amino-9-benzylguanine may have some antimalarial potential by limiting hypoxanthine production in the parasite-infected erythrocyte [Plasmodium falciparum]
Ki: 0.0002 mM for 8-Amino-9-benzylguanine [Homo sapiens]; 0.0004 mM for 5'-chloro-5'-deoxy-8-aminoguanosine [Homo sapiens]; 0.0011 mM for formycin B [Plasmodium falciparum]; 0.007 mM for 8-aminoguanosine [Homo sapiens]; 0.008 mM for 8-Amino-9-benzylguanine [Plasmodium falciparum]; 0.012 mM for 5'-chloro-5'-deoxy-8-aminoguanosine [Plasmodium falciparum]; 0.013 mM for 8-aminoguanosine [Plasmodium falciparum]; 0.13 mM for formycin B [Homo sapiens]
KM: 0.01 mM for Inosine [Plasmodium falciparum]; 0.01 mM for guanosine [Plasmodium falciparum]; 0.035 mM for guanosine [Homo sapiens]; 0.038 mM for deoxyguanosine [Homo sapiens]; 0.041 mM for Inosine [Homo sapiens]; 0.057 mM for deoxyguanosine [Plasmodium falciparum]; 0.43 mM for phosphate [Homo sapiens]; 0.68 mM for phosphate [Plasmodium falciparum]
Molecular weight: 147000 Da (sucrose density gradient centrifugation) [Plasmodium falciparum]
Application: medicine [Homo sapiens]; medicine (the enzyme inhibitors 8-amino-5'-deoxy-5'-chloroguanosine and 8-amino-9-benzylguanine may have some antimalarial potential by limiting hypoxanthine production in the parasite-infected erythrocyte) [Plasmodium falciparum]

Koszalka, G.W.; Vanhooke, J.; Short, S.A.; Hall, W.W. Purification and properties of inosine-guanosine phosphorylase from Escherichia coli K-12 (1988), J. Bacteriol., 170, 3493-3498.
Organisms: Escherichia coli
Protein: K-12, inosine-guanosine phosphorylase
Substrates and products: 2',3'-dideoxyinosine + phosphate -> hypoxanthine + alpha-D-2,3-dideoxyribose 1-phosphate; 2'-deoxyinosine + phosphate -> hypoxanthine + 2-deoxy-alpha-D-ribose 1-phosphate; adenosine + phosphate -> adenine + alpha-D-ribose 1-phosphate (no activity); deoxyguanosine + phosphate -> guanine + alpha-D-deoxyribose 1-phosphate; deoxyinosine + phosphate <=> hypoxanthine + alpha-D-deoxyribose 1-phosphate (2'-deoxyinosine and 5'-deoxyinosine); guanosine + phosphate <=> guanine + alpha-D-ribose 1-phosphate; inosine + phosphate <=> hypoxanthine + alpha-D-ribose 1-phosphate; xanthosine + phosphate -> alpha-D-ribose 1-phosphate + xanthine
Inhibitors (-): adenosine; deoxyadenosine; hypoxanthine arabinoside; PCMB (dithiothreitol restores activity)
KM: 0.0033 mM for hypoxanthine; 0.0041 mM for guanosine; 0.044 mM for deoxyguanosine; 0.051 mM for Xanthosine; 0.059 mM for alpha-D-ribose 1-phosphate; 0.062 mM for 2'-deoxyinosine; 0.11 mM for guanosine; 0.34 mM for Inosine; 0.6 mM for 2'-deoxyinosine; 0.76 mM for phosphate; 2.6 mM for 2',3'-dideoxyinosine
Specific activity: 0.0141 µmol/min/mg
Molecular weight: 180000 Da (gel filtration)
pH optimum: 6.6 (phosphorolysis); 6.8 (synthetic direction)
Thermal stability: 45 °C (half-life at pH 6-7: 8-9 min. Half-life at pH 7-8: 5-7 min. At pH 6.5 in presence of 5 mg/ml bovine serum albumin half-life is 17 min); 50 °C (5 min, 75-85% loss of activity, 1 mM hypoxanthine significantly protects against thermal denaturation)
Purification: partial

Mao, C.; Cook, W.J.; Zhou, M.; Federov, A.A.; Almo, S.C.; Ealick, S.E. Calf spleen purine nucleoside phosphorylase complexed with substrates and substrate analogues (1998), Biochemistry, 36, 7135-7146.
Organisms: Bos taurus
Natural substrates and products: key enzyme in purine salvage pathway
Source tissue: spleen
Crystal structure: hanging drop method, purine nucleoside phosphorylase complexed with substrates and substrate analogues

Bzowska, A.; Kulikowska, E.; Poopeiko, N.E.; Shugar, D. Kinetics of phosphorolysis of 3-(beta-D-ribofuranosyl)adenine and 3-(beta-D-ribofuranosyl)hypoxanthine, non-conventional substrates of purine-nucleoside phosphorylase (1996), Eur. J. Biochem., 239, 229-234.
Organisms: Bos taurus, Escherichia coli
Substrates and products: 3-(beta-D-ribofuranosyl)adenine + alpha-D-ribose 1-phosphate -> ? [Escherichia coli, Bos taurus]; 3-(beta-D-ribofuranosyl)hyopxanthine + alpha-D-ribose 1-phosphate -> ? [Escherichia coli]; 3-(beta-D-ribofuranosyl)hypoxanthine + alpha-D-ribose 1-phosphate -> ? [Bos taurus]; adenosine + phosphate -> adenine + alpha-D-ribose 1-phosphate (no activity) [Escherichia coli, Bos taurus]; inosine + phosphate -> hypoxanthine + alpha-D-ribose 1-phosphate [Escherichia coli, Bos taurus]
Inhibitors (-): 9-(2-fluoro-3,4-dihydroxybutyl)-guanine [Bos taurus, Escherichia coli]; Formycin A [Bos taurus, Escherichia coli]
KM: 0.012 mM for adenosine [Escherichia coli]; 0.013 mM for Inosine [Bos taurus]; 0.047 mM for Inosine [Escherichia coli]; 0.15 mM for 3-(beta-D-ribofuranosyl)adenine [Escherichia coli]; 0.22 mM for 3-(beta-D-ribofuranosyl)hypoxanthine [Bos taurus]; 0.26 mM for 3-(beta-D-ribofuranosyl)hypoxanthine [Escherichia coli]; 0.8 mM for 3-(beta-D-ribofuranosyl)adenine [Bos taurus]
Source tissue: spleen [Bos taurus]